Curated chemical-gene interactions, Comparative Toxicogenomics Database
Organism: Rattus norvegicus

The compound affects the expression of protein:
- Nos2 (PMID 12604694)

Interactions in context:
- the compound inhibits the reaction [Zymosan results in increased activity of PLA2G2A protein] (PMID 12604694)

Compound: bolinaquinone (MeSH C500927)
